# Creatine pathway
KEGG network element N01612, Homo sapiens
Type: Reference

Definition
Arg+Gly -- GATM >> GAMT -> Cr -- CK -> Crn

Steps
Step 1: Arg+Gly (L-Arginine+Glycine) is converted or moved to Cr (Creatine) by GATM, then GAMT.
Step 2: Cr is converted or moved to Crn (Creatinine) by CK (CKB, CKM, CKMT1B, CKMT2, CKMT1A).

Metabolites
  L-Arginine (C00062)
  Glycine (C00037)
  Creatine (C00300)
  Creatinine (C00791)

Genes
  GATM; glycine amidinotransferase (GeneID 2628)
  GAMT; guanidinoacetate N-methyltransferase (GeneID 2593)
  CKB; creatine kinase B (GeneID 1152)
  CKM; creatine kinase, M-type (GeneID 1158)
  CKMT1B; creatine kinase, mitochondrial 1B (GeneID 1159)
  CKMT2; creatine kinase, mitochondrial 2 (GeneID 1160)
  CKMT1A; creatine kinase, mitochondrial 1A (GeneID 548596)

Network maps
  Glycine, serine and arginine metabolism (nt06033)

Pathways
  Arginine and proline metabolism (hsa00330)
  Glycine, serine and threonine metabolism (hsa00260)

References
  Wyss M and Kaddurah-Daouk R. Creatine and creatinine metabolism. Physiol Rev 80:1107-213 (2000) doi:10.1152/physrev.2000.80.3.1107
